Compound: 4-(beta-D-Ribofuranosyl)phenol 5'-phosphate
KEGG compound C21107

[Properties]
* Formula: C11H15O8P
* Exact mass: 306.0505
* Mol weight: 306.21

[Reactions]
* 5-Phospho-alpha-D-ribose 1-diphosphate + 4-Hydroxybenzoate <=> 4-(beta-D-Ribofuranosyl)phenol 5'-phosphate + CO2 + Diphosphate (R11102, EC 2.4.2.54)

[Pathways]
* Folate biosynthesis (map00790)

[Cross-references]
* PubChem: 312642076
